(E)-2-Methylbutanal oxime <=> (Z)-2-Methylbutanal oxime
KEGG reaction R10030

Equation:
(E)-2-Methylbutanal oxime <=> (Z)-2-Methylbutanal oxime

Compounds:
* (E)-2-Methylbutanal oxime (C19491, C5H11NO)
* (Z)-2-Methylbutanal oxime (C20312, C5H11NO)

Substrate-product pairs:
* (E)-2-Methylbutanal oxime / (Z)-2-Methylbutanal oxime (RC03010)

Pathways:
* Cyanoamino acid metabolism (map00460)
* Biosynthesis of secondary metabolites (map01110)

Enzymes:
* (E)-2-methylbutanal oxime monooxygenase (EC 1.14.14.41)

Orthologs:
* (E)-2-methylbutanal oxime monooxygenase (CYP71E7, K16265)

Comment:
* spontaneous
* the first step of three-step reaction (see R11597, R10030+R11639+R11640)

Cross-references:
* RHEA: 51943
